Organism: Oryza sativa

Steps (the source gives no order; links and order are inferred where one step's product is used by another):

Reaction 1: Physical interaction of GPA3 with VPS9A
GPA3 functions as an adaptor protein to recruit VPS9a (Rab5a-GEF) and facilitate the interaction between Rab5a and VPS9a on the trans-Golgi network and Golgi-derived dense vesicles (DVs), which is required for proper membrane fusion and/or directional targeting of DVs to the protein storage vacuoles (Ren et al., 2014). According to genetic interaction studies, GPA3, Rab5a, and VPS9a acted in a synergistic manner to regulate the DV-mediated post-Golgi trafficking of storage proteins to protein storage vacuoles (Ren et al., 2014).
Inputs: GPA3 [trans-Golgi network membrane] + VPS9a [cytosol]
Outputs: GPA3-VPS9a complex [trans-Golgi network membrane]
Where:
  GPA3-VPS9a complex = complex of GPA3, VPS9a
References, PMID: 24488962
Leads to: step 2, step 3

Reaction 2: Conversion of Rab5a:GDP into Rab5a:GTP
GPA3 functions as an adaptor protein to recruit VPS9a (Rab5a-GEF) and facilitate the interaction between Rab5a and VPS9a on the trans-Golgi network and Golgi-derived dense vesicles (DVs), which is required for proper membrane fusion and/or directional targeting of DVs to the protein storage vacuoles (Ren et al., 2014). According to genetic interaction studies, GPA3, Rab5a, and VPS9a acted in a synergistic manner to regulate the DV-mediated post-Golgi trafficking of storage proteins to protein storage vacuoles (Ren et al., 2014).
Inputs: Rab5a:GDP [Golgi-associated vesicle] + GTP [cytosol]
Outputs: Rab5a:GTP [Golgi-associated vesicle] + GDP [cytosol]
Positive regulators: GPA3-VPS9a complex [trans-Golgi network membrane]
Where:
  Rab5a:GDP = complex of Rab5a, GDP
  Rab5a:GTP = complex of Rab5a, GTP
References, PMID: 24488962
Leads to: step 3

Reaction 3: Physical interaction of GPA3 with Rab5a via VPS9a
GPA3 functions as an adaptor protein to recruit VPS9a (Rab5a-GEF) and facilitate the interaction between Rab5a and VPS9a on the trans-Golgi network and Golgi-derived dense vesicles (DVs), which is required for proper membrane fusion and/or directional targeting of DVs to the protein storage vacuoles (Ren et al., 2014). According to genetic interaction studies, GPA3, Rab5a, and VPS9a acted in a synergistic manner to regulate the DV-mediated post-Golgi trafficking of storage proteins to protein storage vacuoles (Ren et al., 2014).
Inputs: GPA3-VPS9a complex [trans-Golgi network membrane] + Rab5a:GTP [Golgi-associated vesicle]
Outputs: GPA3-VPS9a-Rab5a:GTP [Golgi-associated vesicle]
Where:
  GPA3-VPS9a-Rab5a:GTP = complex of GPA3-VPS9a complex, Rab5a:GTP
References, PMID: 24488962

Reaction 4: Synthesis of highly branched alpha-glucan
Inputs: a 1,4-alpha-D-glucan
Outputs: a 1,4-alpha-D-glucan
Takes place in: plastid stroma
Catalyst: BE, 1,4-alpha-glucan branching enzyme activity (EC 2.4.1.18)
Where:
  a 1,4-alpha-D-glucan = (1->4)-alpha-D-glucan
  BE = any of SBE1, SBEIII (RBE3)
Leads to: step 7, step 5

Reaction 5: Synthesis of amylose
Inputs: ADP-alpha-D-glucose + a 1,4-alpha-D-glucan
Outputs: ADP + amylose
Takes place in: plastid stroma
Catalyst: WAXY, alpha-1,4-glucan glucosyltransferase (NDP-glucose donor) activity (EC 2.4.1.242)
Where:
  ADP-alpha-D-glucose = ADP alpha-D-glucoside
Leads to: step 6

Reaction 6: Conversion of amylose to amylopectin
Inputs: amylose
Outputs: amylopectin
Takes place in: plastid stroma
Catalyst: WAXY, alpha-1,4-glucan glucosyltransferase (NDP-glucose donor) activity (EC 2.4.1.242)

Reaction 7: Synthesis of amylopectin
Inputs: a 1,4-alpha-D-glucan
Outputs: amylopectin
Takes place in: plastid stroma
Catalyst: DBE, isoamylase activity (EC 3.2.1.68)
Where:
  DBE = any of ISA1, PUL (OsPUL)

Reaction 8: Transcription of AGPL2
Inputs: AGPL2 gene
Outputs: AGPL2 mRNA
Takes place in: nucleoplasm
Positive regulators: MADS6
References, PMID: 20822505
Leads to: step 9

Reaction 9: Translation of AGPL2
Inputs: AGPL2 mRNA [nucleoplasm]
Outputs: AGPL2 [cytosol]
References, PMID: 27957808, 17406793, 24747952

Reaction 10: Transcription of BEIIb
Inputs: SBEIII gene (LOC4329532)
Outputs: SBEIII mRNA
Takes place in: nucleoplasm
References, PMID: 20889913, 20713616

Reaction 11: Transcription of ISA1
Inputs: ISA1 gene (LOC4346068)
Outputs: ISA1 mRNA
Takes place in: nucleoplasm
References, PMID: 20889913, 20713616

Reaction 12: Transcription of PUL
Inputs: PUL gene (LOC4335042)
Outputs: PUL mRNA
Takes place in: nucleoplasm
References, PMID: 20889913, 20713616

Reaction 13: Transcription of SBEI
Inputs: SBE1 gene (LOC4342117)
Outputs: SBE1 mRNA (SBEI)
Takes place in: nucleoplasm
References, PMID: 20889913, 20713616

Reaction 14: Transcription of Wx
Inputs: WAXY gene
Outputs: WAXY mRNA
Takes place in: nucleoplasm
Positive regulators: FLO2 (Os04g0645100) | BP5-EBP89 complex
Inhibited by: RSR1 (AP2-1)
Where:
  BP5-EBP89 complex = complex of BP-5, EBP-89
References, PMID: 20889913, 20713616

Reaction 15: Pho1-Dpe1 complex formation
Rice endosperm starch phosphorylase (Pho1) assembles with disproportionating enzyme (Dpe1) to form a protein complex that enhances synthesis of malto-oligosaccharides. The early activation of OsPHO1 and OsDPE1 is consistent with their involvement in the initiation event of starch biosynthesis in endosperm of rice seeds (Ohdan et al., 2005; Akdogan et al., 2011). OsPho1:OsDpe1 complex showed enhanced substrate affinities at 30°C similar to those measured at 20°C, indicating that the interaction of OsPho1 with OsDpe1 eliminated the temperature effect on substrate binding properties. OsPho1:OsDpe1 complex can significantly enhance the synthesis of larger malto-oligosaccharides by utilizing more diverse substrates available in rice endosperm (Hwang et al., 2016).
Inputs: Dpe1 + Pho1
Outputs: Pho1-Dpe1 complex
Takes place in: plastid stroma
Where:
  Pho1-Dpe1 complex = complex of Dpe1, Pho1
References, PMID: 16275672, 27502283

Reaction 16: Expression of PDIL1-1
PDIL1-1 plays an essential role in the segregation of proglutelin and prolamin polypeptides within the ER lumen (Takemoto et al., 2002). OsPDIL1-1 expression is observed throughout the plant, but most intensely in the developing grain. Seeds of the T-DNA insertion mutants of OsPDIL1-1 display a chalky endosperm with thick aleurone layer and significantly lower amount of protein content (Kim et al., 2012). Somaclonal mutant of OsPDIL1-1 produces small grains with a floury endosperm, caused by the loose packing of starch granules. Abolished function of OsPDIL1-1 results in decreased activity of plastidial phosphorylase and pullulanase, and an increase in that of soluble starch synthase I and ADP-glucose pyrophosphorylase. The amylopectin in the endosperm of mutant seeds shows an increase in chains with a degree of polymerization (Han et al., 2012).
Inputs: PDIL1-1 gene (LOC4350002) [nucleoplasm]
Outputs: PDIL1-1 [endoplasmic reticulum lumen]
References, PMID: 22970232, 21984651, 11950970

Reaction 17: Expression of SSIIa
SSIIa gene greatly impacts rice grain starch quality by deciding the in amylopectin structure in rice endosperm. The SSIIa gene fragments shuffling experiments in indica and japonica rice varieties shows that SSIIa activity determines the type of amylopectin structure of rice starch to be either the typical indica-type or japonica-type, by playing a specific role in the synthesis of the long B1 chains by elongating short A and B1 chains (Nakamura et al., 2005)
Inputs: SSIIa gene (LOC4340567) [nucleoplasm]
Outputs: SSIIa (SSII-3) [plastid stroma]
References, PMID: 16027975, 14740212

Reaction 18: Expression of VPE1
OsVPE1, a cysteine protease, required for efficient processing of glutelins after synthesis; thus, plays a crucial role in the maturation of rice glutelins (Wang et al., 2009).
Inputs: VPE1 gene (LOC4336523) [nucleoplasm]
Outputs: VPE1 [protein storage vacuole]
References, PMID: 19154227, 19933265

Genes (sub-pathways included) (57): AGPL1, AGPL2, AGPL3, AGPL4, AGPS1, AGPS2, AP2-1, DPE1, GPA3, ISA1, ISA2, ISA3, LOC4329532, LOC4335042, LOC4336523, LOC4339426, LOC4340567, LOC4342117, LOC4346068, LOC4350002, MADS6, Os01g0720600, Os01g0856900, Os02g0202400, Os03g0712700, Os03g0776000, Os04g0624600, Os04g0645100, Os06g0256500, Os06g0367100, Os06g0476200, Os07g0412100, Os07g0447800, Os07g0523600, Os08g0187800, Os10g0189100, OsPUL, OsSBE4, PDIL1-1, PUL, RAB5A, RBE3, SBE1, SBEI, SBEIII, SS1, SSII-1, SSII-2, SSII-3, SSIIIA, VPE1, VPS9A, WAXY, bp-5, ebp-89, pgi, pho1

Name of the pathway: Regulatory network of nutrient accumulation
Plant Reactome R-OSA-9626305

Part of: Seed development
Child pathways:
- Starch biosynthesis
- Storage protein biosynthesis

Endosperm is the major tissue for seed reserve accumulation in rice grains and serves as a nutrient source for seed germination and seedling establishment. Starch and seed storage proteins (SSPs) are main component of endosperm storage material. Rice endosperm is occupied by homogeneous polygonal starch granules from inside to outside and these starch granules are composed of amylose (linear a-1,4-polyglucans) and amylopectin (a-1,6-branched polyglucans), which are synthesized in amyloplast (specialized plastids contained in endosperm) (She et al., 2010; Wang et al., 2017). Enzymes involved in starch biosynthesis are regulated by RSR1, FLO2, MADS6, BP-5, EBP-89, RIPBF and RISBZ1 transcription factors. Glutelins are the major SSPs accumulated in rice endosperm account to approximately 60–80% of the total proteins in the endosperm. Rice glutelins are synthesized at the endoplasmic reticulum (ER) as precursors (pro-glutelins), and are transported to protein storage vacuoles, where they are processed into mature proteins(Ren et al., 2014).
References, PMID: 11161039, 23580596, 20889913, 12947109, 12826626, 11598221, 22933119, 17586688, 18980953, 19190097, 20713616, 19473328, 27791174, 21595523, 16027975, 16275672, 16443699, 23582455, 24488962, 27957808, 18430767, 17406793, 17297616, 17640358, 19820190, 14740212, 18621947, 3360138, 23849121, 20822505, 21105928, 23723154, 26471894, 22970232, 27502283, 21784949, 20045390, 1680490, 8680309, 14526120, 2745459, 21417378, 16798940, 20038961, 21984651, 24747952, 11950970, 21825104, 17147623, 19154227, 19933265